Regulation of apoptotic process involved in development enabled by smc5 Drer
GO-CAM causal activity model. Organism: Danio rerio.

Activities:
1. activity of smc5 [PMID 36627765]
   is causally upstream of or within regulation of apoptotic process involved in development [PMID 36627765]
2. activity of smc5 [PMID 36627765]
   is causally upstream of or within cartilage morphogenesis [PMID 36627765]

Gene products: smc5